Schematic representation of the extracellular matrix (ECM) components implicated in the regulation of c-MET signaling
Extracellular Matrix Influencing HGF/c-MET Signaling Pathway: Impact on Cancer Progression. Heydi Noriega-Guerra, et al. Int J Mol Sci. 2018 Nov;19(11):3300. PMC6274944, F1

Schematic representation of the extracellular matrix (ECM) components implicated in the regulation of c-MET signaling. (a) Extracellular proteases (e.g., HGFA, matriptase and MMP-2) are able to cleave and convert pro-hepatocyte growth factor (HGF) (single-chain inactive precursor) into its biologically active form. (b) Besides, some proteases (e.g., MMP-1, ADAM-17 and ADAMTS-1) mediate the shedding of EGFR ligands from the cell membrane; the activated EGFR can interact with c-MET (crosstalk), resulting in the latter’s ligand-free activation. (c) Cell surface heparan sulfate proteoglycans (e.g., CD44 and syndecan-1) bind to HGF and act as co-receptors and presenters for c-MET. (d) Glycoproteins (e.g., laminin and fibronectin) promote the association of integrins with c-MET, leading not only to ligand-free activation of c-MET but also to amplification of signaling by both receptors. (e) In contrast, some proteoglycans (e.g., heparin) can directly bind to HGF and prevent its interaction with c-MET. (f) Matricellular proteins (e.g., TSP-1) are another ECM components capable of sequestering HGF. (g) Also, specific proteases (e.g., ADAMTS-1) can sequester or degrade HGF, preventing the activation of HGF/c-MET signaling pathway.

Text mining of the figure suggests these Homo sapiens genes: HGF, EGF, EGFR
